Phosphoglucomutase (gene PGCA, UniProt Q4L9R5, HMDBP13859); also called PGM, Alpha-phosphoglucomutase, Glucose phosphomutase

Organism: Staphylococcus haemolyticus JCSC1435
EC: 5.4.2.2
Specific function: Catalyzes the interconversion between glucose-6-phosphate and alpha-glucose-1-phosphate. This is the first step in the biosynthesis of diglucosyl-diacylglycerol (Glc2-DAG), i.e. a glycolipid found in the membrane, which is also used as a membrane anchor for lipoteichoic acid (LTA) (By similarity).
Domains: PGM_PMM_I (PF02878), PGM_PMM_II (PF02879), PGM_PMM_III (PF02880), PGM_PMM_IV (PF00408)

Pathways
Amino sugar and nucleotide sugar metabolism (map00520); Biosynthesis of secondary metabolites (map01110); diglucosyl-diacylglycerol biosynthesis; Galactose metabolism (map00052); Glycolysis / Gluconeogenesis (map00010); Microbial metabolism in diverse environments (map01120); Pentose phosphate pathway (map00030); Purine metabolism (map00230); Starch and sucrose metabolism (map00500); Streptomycin biosynthesis (map00521)

Associated metabolites
Lipoteichoic acid

Gene Ontology
Biological process: glucose metabolic process; enterobacterial common antigen biosynthetic process
Molecular function: magnesium ion binding; phosphoglucomutase activity

References
PMID 16237012